A drug group

## Class
* Neuropsychiatric agent
* DG02030  Anesthetics
* DG02027  General anesthetics

Name of this drug group: Inhalational anaesthetics
KEGG drug group DG02028

## Members
* D01772  Ether (JP18/USP)
* Halogenated hydrocarbons
* D00542  Halothane (JP18/USP/INN)
* D00543  Enflurane (JP18/USP/INN)
* D00545  Isoflurane (JP18/USP/INN)  <JP/US>
* D00546  Desflurane (JAN/USP/INN)  <JP/US>
* D00547  Sevoflurane (JP18/USAN/INN)  <JP/US>
* D00544  Methoxyflurane (USP/INN)
* D02812  Aliflurane (USAN/INN)
* D04237  Fluroxene (USAN)
* D05208  Norflurane (USAN/INN)
* D05745  Roflurane (USAN/INN)
* D06055  Teflurane (USAN/INN)
* D00102  Nitrous oxide (JP18/USP)  <JP/US>
* D03841  Nitrous oxide and oxygen
